Organism: Homo sapiens
Source: DisGeNet, disease

Members (6):
- HERC2, MAGEL2, MKRN3, NDN, NPAP1, SNRPN

Category: Royer Syndrome